MYBL2: pathway-derived functional interactions
Reactome functional interaction network. Organism: Homo sapiens.

MYBL2 acts on [expression control] CCNA1, CDKN1C, CLU, COL1A1, MYC, NOL3, PLA2G6, PSG1.
MYBL2 acts on and is inhibited (-) by [activation, inhibition] E2F4, RBL1, RBL2, TFDP2.
MYBL2 is acted on by [expression control, same reaction] E2F1.
MYBL2 is functionally linked, without direction, to [same complex, shared input] FOXM1, LIN37, LIN52, LIN54, LIN9, RBBP4.
MYBL2 is functionally linked, without direction, to [same reaction] E2F2, E2F3, TFDP1.